malbrancheamide biosynthesis (MetaCyc pathway; reactions matched in BKMS-react)

1. ATP + L-tryptophan + holo-[L-tryptophyl-carrier protein] = AMP + diphosphate + L-tryptophyl-[L-tryptophyl-carrier protein]
   enzyme: L-tryptophan-[L-tryptophyl-carrier protein] ligase (EC 6.2.1.73)
   note: natural substrates, protein
   ids: MetaCyc RXN-17146; BRENDA BR53320
2. L-proline + holo-[L-prolyl-carrier protein] + ATP = L-prolyl-[peptidyl-carrier protein] + AMP + diphosphate
   enzyme: L-proline-[L-prolyl-carrier protein] ligase (EC 6.2.1.53)
   note: natural substrates, protein
   ids: MetaCyc RXN-19068
3. chloride + (+)-premalbrancheamide + FADH2 + dioxygen = (+)-malbrancheamide B + FAD + H2O
   enzyme:  (EC 1.14.19)
   note: natural substrates
   ids: MetaCyc RXN-22943
4. chloride + (+)-malbrancheamide B + FADH2 + dioxygen = (+)-malbrancheamide + FAD + H2O
   enzyme:  (EC 1.14.19)
   note: natural substrates
   ids: MetaCyc RXN-22944
5. chloride + (+)-isomalbrancheamide B + FADH2 + dioxygen = (+)-malbrancheamide + FAD + H2O
   enzyme:  (EC 1.14.19)
   note: natural substrates
   ids: MetaCyc RXN-22945
6. chloride + (+)-premalbrancheamide + FADH2 + dioxygen = (+)-isomalbrancheamide B + FAD + H2O
   enzyme:  (EC 1.14.19)
   note: natural substrates
   ids: MetaCyc RXN-22946
7. (S)-3-(indol-3-ylmethyl)-6,7,8,8a-tetrahydropyrrolo[1,2-a]pyrazin-1-one + prenyl diphosphate = (S)-3-{[2-(1,1-dimethylallyl)-indol-3-yl]methyl}-6,7,8,8a-tetrahydropyrrolo[1,2-a]pyrazin-1-one + diphosphate
   enzyme: tryprostatin B synthase (EC 2.5.1.106)
   note: natural substrates
   ids: MetaCyc RXN-22948
8. 1-hydroxy-3-{[2-(1,1-dimethylallyl)-indol-3-yl]methyl}-4H,6H,7H,8H-pyrrolo[1,2-a]pyrazine + NADP+ = 1-hydroxy-3-{[2-(1,1-dimethylallyl)-indol-3-yl]methyl}-6H,7H,8H-5lambda5-pyrrolo[1,2-a]pyrazine + NADPH + H+
   enzyme: no enzyme assigned
   note: natural substrates
   ids: MetaCyc RXN-22949
9. 1-hydroxy-3-{[2-(1,1-dimethylallyl)-indol-3-yl]methyl}-4H,6H,7H,8H-pyrrolo[1,2-a]pyrazine = (+)-premalbrancheamide + H+
   enzyme: no enzyme assigned
   note: natural substrates
   ids: MetaCyc RXN-22951
10. (S)-3-{[2-(1,1-dimethylallyl)-indol-3-yl]methyl}-6,7,8,8a-tetrahydropyrrolo[1,2-a]pyrazin-1-one + oxidized electron carrier = 1-hydroxy-3-{[2-(1,1-dimethylallyl)-indol-3-yl]methyl}-6H,7H,8H-5lambda5-pyrrolo[1,2-a]pyrazine + reduced two electron carrier
   enzyme: no enzyme assigned
   note: natural substrates, generic
   ids: MetaCyc RXN-22950
11. L-prolyl-[peptidyl-carrier protein] + L-tryptophyl-[L-tryptophyl-carrier protein] + NADPH = (S)-3-(indol-3-ylmethyl)-6,7,8,8a-tetrahydropyrrolo[1,2-a]pyrazin-1-one + holo-[L-prolyl-carrier protein] + holo-[L-tryptophyl-carrier protein] + H2O + NADP+ + H+
   enzyme: no enzyme assigned
   note: natural substrates, protein
   ids: MetaCyc RXN-22947
Gene names in square brackets are Swiss-Prot proteins with that EC number.